CellML model: Limit Cycle Model for Circadian Rhythms in Drosophila and Neurospora

Publication: PMID 10643740

This model has been curated and is known to reproduce the published results in COR and PCEnv.
Many living organisms, from bacteria to plants, insects to mammals, display circadian rhythms. These are spontaneously sustained oscillations with a period close to 24 hours. Even in the absence of environment cues, such as the light changes associated with day and night, organisms have been shown to retain their circadian behaviour, therefore suggesting that the rhythms are endogenous. Experiments with Drosophila (fruit fly), Neurospora (fungus), cyanobacteria, plants and mammals have improved our understanding of the molecular mechanisms underlying circadian rhythms. It seems that they rely on a negative feedback on gene expression. A number of genes involved in circadian rhythms have been identified. These include two which are considered in the current model: Per (period) and Tim (timeless).
In order to better understand the genetic mechanisms underlying the regulation of rhythms, scientists have developed mathematical models of the oscillatory periods. Initially, these models described ultradian (less than 24 hour period) oscillations, which are typically characterised by periods from seconds to minutes. These early molecular models predicted that negative feedback on gene expression generated the limit cycles. This principle was subsequently applied to the study of circadian rhythms. During the past decade, improved experimental techniques have lead to the elucidation of much genetic and biochemical data relating to mechanisms controlling circadian rhythms. Concurrent with this increase in data availability, more detailed theoretical models can be developed.
In this 1999 study, Leloup et al. develop mathematical models of the genetic regulation underlying circadian oscillations in Drosophila and Neurospora. Experimental observations indicate that a similar genetic control underlies circadian rhythm generation in both Drosophila and Neurospora. In each case, circadian oscillations arise from the negative autoregulation of gene expression (see the figure below). In Drosophila, a PER-TIM protein complex migrates to the nucleus and represses the transcription of the per and tim genes. Similarly in Neurospora, FRQ protein enters the nucleus where it represses the transcription of its gene frq. Together with the negative, autoregulatory feedback loops just discussed, the models also take into account the specific effects of light in these two systems. In Drosophila, light controls the circadian rhythm by inducing the degeneration of TIM. In Neurospora, light controls the circadian system by inducing the transcription of frq.
The complete original paper reference is cited below:
Limit Cycle Models for Circadian Rhythms Based on Transcriptional Regulation in Drosophila and Neurospora , Jean-Christophe Leloup, Didier Gonze, and Albert Goldbeter, 1999, Journal of Biological Rhythms , 14, 433-448. (A PDF version of the article is available on the Journal of Biological Rhythms website.) PubMed ID: 10643740

Component M
  values: vs = 1.6 flux, vm = 0.505 flux, Km = 0.5 nanomolar, KI = 1 nanomolar, n = 4
  d(M)/dtime = vs * KI^n / (KI^n + FN^n) - vm * M / (Km + M)
Component FC
  values: ks = 0.5 first order rate constant, vd = 1.4 flux, Kd = 0.13 nanomolar
  d(FC)/dtime = ks * M + k2 * FN - (vd * FC / (Kd + FC) + k1 * FC)
  Ft = FC + FN
Component FN
  d(FN)/dtime = k1 * FC - k2 * FN
Component parameters
  values: k1 = 0.5 first order rate constant, k2 = 0.6 first order rate constant